EC 5.3.1.23: S-methyl-5-thioribose-1-phosphate isomerase

Reaction catalysed:
- 5-(methylsulfanyl)-alpha-D-ribose 1-phosphate = 5-(methylsulfanyl)-D-ribulose 1-phosphate
Other names: 1-phospho-5'-S-methylthioribose isomerase; 1-PMTR isomerase; 5-methylthio-5-deoxy-D-ribose-1-phosphate ketol-isomerase; 5-methylthioribose-1-phosphate isomerase; methylthioribose 1-phosphate isomerase; MTR-1-P isomerase; S-methyl-5-thio-5-deoxy-D-ribose-1-phosphate aldose-ketose-isomerase; S-methyl-5-thio-5-deoxy-D-ribose-1-phosphate ketol-isomerase; S-methyl-5-thio-D-ribose-1-phosphate aldose-ketose-isomerase
Class: Isomerases (EC 5.-.-.-) > Intramolecular oxidoreductases (EC 5.3.-.-) > Interconverting aldoses and ketoses (EC 5.3.1.-)
Rhea reactions: 5-(methylsulfanyl)-alpha-D-ribose 1-phosphate = 5-(methylsulfanyl)-D-ribulose 1-phosphate (RHEA:19989)
Cofactors recorded on its proteins: Zn(2+) (1)
Pathways recorded on its proteins:
- Amino-acid biosynthesis; L-methionine biosynthesis via salvage pathway; L-methionine from S-methyl-5-thio-alpha-D-ribose 1-phosphate (284)
- Carbohydrate degradation (1)

Swiss-Prot proteins (294 in 292 organisms):
- Acaryochloris marina (strain MBIC 11017): mtnA (B0C8J2)
- Acetivibrio thermocellus (strain ATCC 27405 / DSM 1237 / JCM 9322 / NBRC 103400 / NCIMB 10682 / NRRL B-4536 / VPI 7372) (Clostridium thermocellum): mtnA (A3DD27)
- Acidiphilium cryptum (strain JF-5): mtnA (A5FUV7)
- Aedes aegypti (Yellowfever mosquito) (Culex aegypti): AAEL013828 (Q16I17)
- Aeropyrum pernix (strain ATCC 700893 / DSM 11879 / JCM 9820 / NBRC 100138 / K1): APE_0686 (Q9YE84)
- Ajellomyces capsulatus (strain G186AR / H82 / ATCC MYA-2454 / RMSCC 2432) (Darling's disease fungus) (Histoplasma capsulatum): MRI1 (C0P108)
- Ajellomyces dermatitidis (strain ER-3 / ATCC MYA-2586) (Blastomyces dermatitidis): MRI1 (C5GGE5)
- Albidiferax ferrireducens (strain ATCC BAA-621 / DSM 15236 / T118) (Rhodoferax ferrireducens): mtnA (Q21S04)
- Alcanivorax borkumensis (strain ATCC 700651 / DSM 11573 / NCIMB 13689 / SK2): mtnA (Q0VPK6)
- Alkalilimnicola ehrlichii (strain ATCC BAA-1101 / DSM 17681 / MLHE-1): mtnA (Q0AA70)
- Anaeromyxobacter dehalogenans (strain 2CP-C): mtnA (Q2IH96)
- Anaeromyxobacter sp. (strain Fw109-5): mtnA (A7HIG6)
- Anaeromyxobacter sp. (strain K): mtnA (B4UIU8)
- Anopheles gambiae (African malaria mosquito): AGAP001589 (Q7PKS9)
- Aquifex aeolicus (strain VF5): mtnA (O67879)
- Arabidopsis thaliana (Mouse-ear cress): At2g05830 (Q9ZUG4)
- Archaeoglobus fulgidus (strain ATCC 49558 / DSM 4304 / JCM 9628 / NBRC 100126 / VC-16): AF_0370 (O29877)
- Arthroderma otae (strain ATCC MYA-4605 / CBS 113480) (Microsporum canis): MRI1 (C5FY68)
- Aspergillus clavatus (strain ATCC 1007 / CBS 513.65 / DSM 816 / NCTC 3887 / NRRL 1 / QM 1276 / 107): mri1 (A1CGN9)
- Aspergillus fischeri (strain ATCC 1020 / DSM 3700 / CBS 544.65 / FGSC A1164 / JCM 1740 / NRRL 181 / WB 181) (Neosartorya fischeri): mri1 (A1CY38)
- Aspergillus fumigatus (strain ATCC MYA-4609 / CBS 101355 / FGSC A1100 / Af293) (Neosartorya fumigata): mri1 (Q4WNI1)
- Aspergillus fumigatus (strain CBS 144.89 / FGSC A1163 / CEA10) (Neosartorya fumigata): mri1 (B0Y5C3)
- Aspergillus nidulans (strain FGSC A4 / ATCC 38163 / CBS 112.46 / NRRL 194 / M139) (Emericella nidulans): mri1 (Q5B590)
- Aspergillus oryzae (strain ATCC 42149 / RIB 40) (Yellow koji mold): mri1 (Q2UIM3)
- Aspergillus terreus (strain NIH 2624 / FGSC A1156): mri1 (Q0CFY3)
- Azotobacter vinelandii (strain DJ / ATCC BAA-1303): mtnA (C1DRQ7)
- Bacillus anthracis: mtnA (Q81MJ6)
- Bacillus cereus (strain ATCC 10987 / NRS 248): mtnA (Q731R7)
- Bacillus cereus (strain ATCC 14579 / DSM 31 / CCUG 7414 / JCM 2152 / NBRC 15305 / NCIMB 9373 / NCTC 2599 / NRRL B-3711): mtnA (Q819F2)
- Bacillus cereus (strain ZK / E33L): mtnA (Q635P7)
- Bacillus cytotoxicus (strain DSM 22905 / CIP 110041 / 391-98 / NVH 391-98): mtnA (A7GS56)
- Bacillus licheniformis (strain ATCC 14580 / DSM 13 / JCM 2505 / CCUG 7422 / NBRC 12200 / NCIMB 9375 / NCTC 10341 / NRRL NRS-1264 / Gibson 46): mtnA (Q65KK2)
- Bacillus mycoides (strain KBAB4) (Bacillus weihenstephanensis): mtnA (A9VFD5)
- Bacillus pumilus (strain SAFR-032): mtnA (A8FCG5)
- Bacillus subtilis (strain 168): mtnA (O31662)
- Bacillus thuringiensis (strain Al Hakam): mtnA (A0RI38)
- Bacillus thuringiensis serovar kurstaki (strain ATCC 35866 / NRRL B-4488 / HD73): drdI (P0DTQ1)
- Bacillus thuringiensis subsp. konkukian (strain 97-27): mtnA (Q6HED3)
- Bacillus velezensis (strain DSM 23117 / BGSC 10A6 / LMG 26770 / FZB42) (Bacillus amyloliquefaciens subsp. plantarum): mtnA (A7Z3X0)
- Blastomyces gilchristii (strain SLH14081) (Blastomyces dermatitidis): MRI1 (C5JGS0)
- Bombyx mori (Silk moth): Q0ZB81
- Bos taurus (Bovine): MRI1 (Q2NL31)
- Botrytis cinerea (strain B05.10) (Noble rot fungus) (Botryotinia fuckeliana): mri1 (A6RHT9)
- Brucella anthropi (strain ATCC 49188 / DSM 6882 / CCUG 24695 / JCM 21032 / LMG 3331 / NBRC 15819 / NCTC 12168 / Alc 37) (Ochrobactrum anthropi): mtnA (A6X8E9)
- Caenorhabditis briggsae: CBG11572 (A8XDI8)
- Caenorhabditis elegans: C01G10.9 (Q93169)
- Caldanaerobacter subterraneus subsp. tengcongensis (strain DSM 15242 / JCM 11007 / NBRC 100824 / MB4) (Thermoanaerobacter tengcongensis): mtnA (Q8R9L7)
- Caldicellulosiruptor saccharolyticus (strain ATCC 43494 / DSM 8903 / Tp8T 6331): mtnA (A4XKS3)
- Candida albicans (strain SC5314 / ATCC MYA-2876) (Yeast): MRI1 (Q5AD59)
- Candida albicans (strain WO-1) (Yeast): MRI1 (C4YJ78)
- Candida dubliniensis (strain CD36 / ATCC MYA-646 / CBS 7987 / NCPF 3949 / NRRL Y-17841) (Yeast): MRI1 (B9WAG5)
- Candida glabrata (strain ATCC 2001 / BCRC 20586 / JCM 3761 / NBRC 0622 / NRRL Y-65 / CBS 138) (Yeast) (Nakaseomyces glabratus): MRI1 (Q6FVY2)
- Candida tropicalis (strain ATCC MYA-3404 / T1) (Yeast): MRI1 (C5M614)
- Carboxydothermus hydrogenoformans (strain ATCC BAA-161 / DSM 6008 / Z-2901): mtnA (Q3ABU6)
- Cereibacter sphaeroides (strain KD131 / KCTC 12085) (Rhodobacter sphaeroides): mtnA (B9KQ55)
- Chaetomium globosum (strain ATCC 6205 / CBS 148.51 / DSM 1962 / NBRC 6347 / NRRL 1970) (Soil fungus): MRI1 (Q2GM68)
- Chlorobaculum tepidum (strain ATCC 49652 / DSM 12025 / NBRC 103806 / TLS) (Chlorobium tepidum): mtnA (Q8KBH1)
- Chloroflexus aurantiacus (strain ATCC 29364 / DSM 637 / Y-400-fl): mtnA (B9LBK4)
- Chloroflexus aurantiacus (strain ATCC 29366 / DSM 635 / J-10-fl): mtnA (A9WGQ8)
- Citrifermentans bemidjiense (strain ATCC BAA-1014 / DSM 16622 / JCM 12645 / Bem) (Geobacter bemidjiensis): mtnA (B5ED21)
- Citrobacter koseri (strain ATCC BAA-895 / CDC 4225-83 / SGSC4696): mtnA (A8ANI3)
- Clavispora lusitaniae (strain ATCC 42720) (Yeast) (Candida lusitaniae): MRI1 (C4YC37)
- Coccidioides posadasii (strain C735) (Valley fever fungus): MRI1 (C5PBM5)
- Crocosphaera subtropica (strain ATCC 51142 / BH68) (Cyanothece sp. (strain ATCC 51142)): mtnA (B1WQH2)
- Cronobacter sakazakii (strain ATCC BAA-894) (Enterobacter sakazakii): mtnA (A7MKX3)
- Cryptococcus deneoformans (strain B-3501A) (Cryptococcus neoformans var. neoformans serotype D): MRI1 (P0CN41)
- Cryptococcus deneoformans (strain JEC21 / ATCC MYA-565) (Cryptococcus neoformans var. neoformans serotype D): MRI1 (P0CN40)
- Danio rerio (Zebrafish) (Brachydanio rerio): mri1 (A9JRE2)
- Debaryomyces hansenii (strain ATCC 36239 / CBS 767 / BCRC 21394 / JCM 1990 / NBRC 0083 / IGC 2968) (Yeast) (Torulaspora hansenii): MRI1 (Q6BZH5)
- Dechloromonas aromatica (strain RCB): mtnA (Q47AR7)
- Dehalococcoides mccartyi (strain ATCC BAA-2100 / JCM 16839 / KCTC 5957 / BAV1): mtnA (A5FRU8)
- Dehalococcoides mccartyi (strain ATCC BAA-2266 / KCTC 15142 / 195) (Dehalococcoides ethenogenes (strain 195)): mtnA (Q3Z937)
- Dehalococcoides mccartyi (strain CBDB1): mtnA (Q3ZZT1)
- Desulfatibacillum aliphaticivorans: mtnA (B8FLU0)
- Desulfitobacterium hafniense (strain DSM 10664 / DCB-2): mtnA (B8FRM1)
- Desulfitobacterium hafniense (strain Y51): mtnA (Q24UA0)
- Desulforamulus reducens (strain ATCC BAA-1160 / DSM 100696 / MI-1) (Desulfotomaculum reducens): mtnA (A4J678)
- Desulforudis audaxviator (strain MP104C): mtnA (B1I2P1)
- Desulfosudis oleivorans (strain DSM 6200 / JCM 39069 / Hxd3) (Desulfococcus oleovorans): mtnA (A8ZYA5)
- Desulfovibrio desulfuricans (strain ATCC 27774 / DSM 6949 / MB): mtnA (B8J4S7)
- Drosophila ananassae (Fruit fly): GF17194 (B3M098)
- Drosophila erecta (Fruit fly): GG11866 (B3P538)
- Drosophila grimshawi (Hawaiian fruit fly) (Idiomyia grimshawi): GH21593 (B4JRX2)
- Drosophila melanogaster (Fruit fly): Mri1 (Q9V9X4)
- Drosophila mojavensis (Fruit fly): GI10562 (B4K8A4)
- Drosophila persimilis (Fruit fly): GL27236 (B4GYU1)
- Drosophila pseudoobscura pseudoobscura (Fruit fly): GA10928 (Q29BB3)
- Drosophila sechellia (Fruit fly): GM12085 (B4I029)
- Drosophila simulans (Fruit fly): GD16414 (B4QSM8)
- Drosophila virilis (Fruit fly): GJ22917 (B4LWZ8)
- Drosophila willistoni (Fruit fly): GK22419 (B4NG41)
- Drosophila yakuba (Fruit fly): GE23315 (B4PNE2)
- Ectopseudomonas mendocina (strain ymp) (Pseudomonas mendocina): mtnA (A4XTE5)
- Enterobacter sp. (strain 638): mtnA (A4W7Z1)
- Eremothecium gossypii (strain ATCC 10895 / CBS 109.51 / FGSC 9923 / NRRL Y-1056) (Yeast) (Ashbya gossypii): MRI1 (Q75EI1)
- Escherichia coli O17:K52:H18 (strain UMN026 / ExPEC): mtnA (B7NGT8)
- Escherichia coli O45:K1 (strain S88 / ExPEC): mtnA (B7MMH6)
- Exiguobacterium artemiae (strain DSM 17290 / CCUG 55495 / CIP 109462 / JCM 13490 / 255-15) (Exiguobacterium sibiricum): mtnA (B1YIY4)
- Fervidobacterium nodosum (strain ATCC 35602 / DSM 5306 / Rt17-B1): mtnA (A7HN79)
- Fusarium vanettenii (strain ATCC MYA-4622 / CBS 123669 / FGSC 9596 / NRRL 45880 / 77-13-4) (Fusarium solani subsp. pisi): MRI1 (C7Z638)
- Gemmatimonas aurantiaca (strain DSM 14586 / JCM 11422 / NBRC 100505 / T-27): mtnA (C1A6J9)
- Geobacillus kaustophilus (strain HTA426): mtnA (Q5L1E6)
- Geobacillus sp. (strain WCH70): mtnA (C5D7U5)
- Geobacillus thermodenitrificans (strain NG80-2): mtnA (A4ILL1)
- Geobacter metallireducens (strain ATCC 53774 / DSM 7210 / GS-15): mtnA (Q39ZK3)
- Geobacter sp. (strain M21): mtnA (C6E6Z4)
- Geobacter sulfurreducens (strain ATCC 51573 / DSM 12127 / PCA): mtnA (Q746Y8)
- Geotalea daltonii (strain DSM 22248 / JCM 15807 / FRC-32) (Geobacter daltonii): mtnA (B9LZ20)
- Geotalea uraniireducens (strain Rf4) (Geobacter uraniireducens): mtnA (A5G9J7)
- Gloeobacter violaceus (strain ATCC 29082 / PCC 7421): mtnA (Q7NP62)
- Gluconobacter oxydans (strain 621H) (Gluconobacter suboxydans): mtnA (Q5FQK0)
- Hahella chejuensis (strain KCTC 2396): mtnA (Q2SE63)
- Halorhodospira halophila (strain DSM 244 / SL1) (Ectothiorhodospira halophila (strain DSM 244 / SL1)): mtnA (A1WUJ7)
- Heliobacterium modesticaldum (strain ATCC 51547 / Ice1): mtnA (B0TH58)
- Herpetosiphon aurantiacus (strain ATCC 23779 / DSM 785 / 114-95): mtnA (A9AYL1)
- Histoplasma mississippiense (Darling's disease fungus): MRI1 (A6R364)
- Homo sapiens (Human): MRI1 (Q9BV20)
- Hordeum vulgare (Barley): IDI2 (Q9AYT7)
- Klebsiella pneumoniae subsp. pneumoniae (strain ATCC 700721 / MGH 78578): mtnA (A6T656)
- Klebsiella variicola (strain 342) (Klebsiella pneumoniae): mtnA (B5XZW2)
- Kluyveromyces lactis (strain ATCC 8585 / CBS 2359 / DSM 70799 / NBRC 1267 / NRRL Y-1140 / WM37) (Yeast) (Candida sphaerica): MRI1 (Q6CQP3)
- Komagataella phaffii (strain GS115 / ATCC 20864) (Yeast) (Pichia pastoris): MRI1 (C4QYS6)
- Koribacter versatilis (strain Ellin345): mtnA (Q1ISH2)
- Laccaria bicolor (strain S238N-H82 / ATCC MYA-4686) (Bicoloured deceiver) (Laccaria laccata var. bicolor): MRI1 (B0D0U4)
- Lachancea thermotolerans (strain ATCC 56472 / CBS 6340 / NRRL Y-8284) (Yeast) (Kluyveromyces thermotolerans): MRI1 (C5DHL1)
- Leishmania braziliensis: LbrM35_V2.5180 (A4HQ10)
- Leishmania infantum: LinJ36.0740 (A4ICE5)
- Leishmania major: LmjF36.4930 (Q4Q0R9)
- Leptospira biflexa serovar Patoc (strain Patoc 1 / ATCC 23582 / Paris): mtnA (B0SNY3)
- Leptospira biflexa serovar Patoc (strain Patoc 1 / Ames): mtnA (B0SFD6)
- Leptospira borgpetersenii serovar Hardjo-bovis (strain JB197): mtnA (Q04RD6)
- Leptospira borgpetersenii serovar Hardjo-bovis (strain L550): mtnA (Q053E2)
- Leptospira interrogans serogroup Icterohaemorrhagiae serovar Lai (strain 56601): mtnA (Q8F2A8)
- Leptospira interrogans serogroup Icterohaemorrhagiae serovar copenhageni (strain Fiocruz L1-130): mtnA (Q72T46)
- Lodderomyces elongisporus (strain ATCC 11503 / CBS 2605 / JCM 1781 / NBRC 1676 / NRRL YB-4239) (Yeast) (Saccharomyces elongisporus): MRI1 (A5DUX4)
- Magnetococcus marinus (strain ATCC BAA-1437 / JCM 17883 / MC-1): mtnA (A0L909)
- Maridesulfovibrio salexigens (strain ATCC 14822 / DSM 2638 / NCIMB 8403 / VKM B-1763) (Desulfovibrio salexigens): mtnA (C6C0F7)
- Marinobacter nauticus (strain ATCC 700491 / DSM 11845 / VT8) (Marinobacter aquaeolei): mtnA (A1U3J9)
- Methanocaldococcus jannaschii (strain ATCC 43067 / DSM 2661 / JAL-1 / JCM 10045 / NBRC 100440) (Methanococcus jannaschii): MJ0454 (Q57896)
- Methanosarcina acetivorans (strain ATCC 35395 / DSM 2834 / JCM 12185 / C2A): MA_0076 (Q8TUJ1)
- Methanosphaera stadtmanae (strain ATCC 43021 / DSM 3091 / JCM 11832 / MCB-3): Msp_1023 (Q2NFJ6)
- Methanothermobacter thermautotrophicus (strain ATCC 29096 / DSM 1053 / JCM 10044 / NBRC 100330 / Delta H) (Methanobacterium thermoautotrophicum): MTH_1872 (O27900)
- Methylobacterium nodulans (strain LMG 21967 / CNCM I-2342 / ORS 2060): mtnA (B8IEX1)
- Methylocella silvestris (strain DSM 15510 / CIP 108128 / LMG 27833 / NCIMB 13906 / BL2): mtnA (B8ES44)
- Methylococcus capsulatus (strain ATCC 33009 / NCIMB 11132 / Bath): mtnA (Q606P2)
- Methylorubrum extorquens (strain CM4 / NCIMB 13688) (Methylobacterium extorquens): mtnA (B7KZ66)
- Methylorubrum populi (strain ATCC BAA-705 / NCIMB 13946 / BJ001) (Methylobacterium populi): mtnA (B1ZL76)
- Meyerozyma guilliermondii (strain ATCC 6260 / CBS 566 / DSM 6381 / JCM 1539 / NBRC 10279 / NRRL Y-324) (Yeast) (Candida guilliermondii): MRI1 (A5DNT0)
- Microcystis aeruginosa: mtnA (A8YD90)
- Microcystis aeruginosa (strain NIES-843 / IAM M-2473): mtnA (B0JPT8)
- Monosiga brevicollis (Choanoflagellate): 34861 (A9UQ62)
- Mus musculus (Mouse): Mri1 (Q9CQT1)
- Naegleria gruberi (Amoeba): NAEGRDRAFT_32363 (D2VAA9)
- Natranaerobius thermophilus (strain ATCC BAA-1301 / DSM 18059 / JW/NM-WN-LF): mtnA (B2A5S2)
- Nematostella vectensis (Starlet sea anemone): v1g237765 (A7RF00)
- Neurospora crassa (strain ATCC 24698 / 74-OR23-1A / CBS 708.71 / DSM 1257 / FGSC 987): mri-1 (Q7S4G7)
- Nicotiana tabacum (Common tobacco): CIG2 (Q948X8)
- Nitratidesulfovibrio vulgaris (strain ATCC 29579 / DSM 644 / CCUG 34227 / NCIMB 8303 / VKM B-1760 / Hildenborough) (Desulfovibrio vulgaris): mtnA (Q72FX9)
- Nitratidesulfovibrio vulgaris (strain DP4) (Desulfovibrio vulgaris): mtnA (A1VHH2)
- Nitratidesulfovibrio vulgaris (strain DSM 19637 / Miyazaki F) (Desulfovibrio vulgaris): mtnA (B8DQQ9)
- Nitrosococcus oceani (strain ATCC 19707 / BCRC 17464 / JCM 30415 / NCIMB 11848 / C-107): mtnA (Q3J8U5)
- Nocardia farcinica (strain IFM 10152): mtnAB (Q5YQZ6)
- Nostoc punctiforme (strain ATCC 29133 / PCC 73102): mtnA (B2J5P6)
- Nostoc sp. (strain PCC 7120 / SAG 25.82 / UTEX 2576): mtnA (Q8YR82)
- Oleidesulfovibrio alaskensis (strain ATCC BAA-1058 / DSM 17464 / G20) (Desulfovibrio alaskensis): mtnA (Q317L9)
- Oryza sativa subsp. indica (Rice): OsI_35550 (A2ZCP0)
- Oryza sativa subsp. japonica (Rice): IDI2 (Q0ITU1)
- Ostreococcus lucimarinus (strain CCE9901): OSTLU_35743 (A4S068)
- Parabacteroides distasonis (strain ATCC 8503 / DSM 20701 / CIP 104284 / JCM 5825 / NCTC 11152): mtnA (A6LE92)
- Paracoccidioides brasiliensis (strain Pb03): MRI1 (C0S1C8)
- Paracoccidioides brasiliensis (strain Pb18): MRI1 (C1G9Q3)
- Paramagnetospirillum magneticum (strain ATCC 700264 / AMB-1) (Magnetospirillum magneticum): mtnA (Q2VZP8)
- Parasynechococcus marenigrum (strain WH8102): mtnA (Q7U4V1)
- Pectobacterium carotovorum subsp. carotovorum (strain PC1): mtnA (C6DCZ1)
- Pelobacter propionicus (strain DSM 2379 / NBRC 103807 / OttBd1): mtnA (A1ALC1)
- Pelotomaculum thermopropionicum (strain DSM 13744 / JCM 10971 / SI): mtnA (A5D1G8)
- Penicillium rubens (strain ATCC 28089 / DSM 1075 / NRRL 1951 / Wisconsin 54-1255) (Penicillium chrysogenum): mri1 (B6H5R4)
- Persephonella marina (strain DSM 14350 / EX-H1): mtnA (C0QUC0)
- Petrotoga mobilis (strain DSM 10674 / SJ95): mtnA (A9BHC5)
- Picosynechococcus sp. (strain ATCC 27264 / PCC 7002 / PR-6) (Agmenellum quadruplicatum): mtnA (B1XJK0)
- Podospora anserina (strain S / ATCC MYA-4624 / DSM 980 / FGSC 10383) (Pleurage anserina): MRI1 (B2AML6)
- Populus trichocarpa (Western balsam poplar) (Populus balsamifera subsp. trichocarpa): POPTRDRAFT_832064 (B9HCR2)
- Postia placenta (strain ATCC 44394 / Madison 698-R) (Brown rot fungus) (Poria monticola): MRI1 (B8PBR2)
- Pseudomonas aeruginosa (strain ATCC 15692 / DSM 22644 / CIP 104116 / JCM 14847 / LMG 12228 / 1C / PRS 101 / PAO1): mtnA (Q9HZ65)
- Pseudomonas aeruginosa (strain LESB58): mtnA (B7V9J7)
- Pseudomonas aeruginosa (strain UCBPP-PA14): mtnA (Q02PX5)
- Pseudomonas entomophila (strain DSM 28517 / CCUG 61470 / CECT 7985 / L48): mtnA (Q1IDA4)
- Pseudomonas fluorescens (strain ATCC BAA-477 / NRRL B-23932 / Pf-5): mtnA (Q4K8M6)
- Pseudomonas fluorescens (strain Pf0-1): mtnA (Q3K8T8)
- Pseudomonas paraeruginosa (strain DSM 24068 / PA7) (Pseudomonas aeruginosa (strain PA7)): mtnA (A6V2Q6)
- Pseudomonas putida (strain ATCC 47054 / DSM 6125 / CFBP 8728 / NCIMB 11950 / KT2440): mtnA (Q88M09)
- Pseudomonas putida (strain ATCC 700007 / DSM 6899 / JCM 31910 / BCRC 17059 / LMG 24140 / F1): mtnA (A5W7G2)
- Pseudomonas putida (strain GB-1): mtnA (B0KTX5)
- Pseudomonas putida (strain W619): mtnA (B1J5G5)
- Pseudomonas savastanoi pv. phaseolicola (strain 1448A / Race 6) (Pseudomonas syringae pv. phaseolicola (strain 1448A / Race 6)): mtnA (Q48FM6)
- Pseudomonas syringae pv. syringae (strain B728a): mtnA (Q4ZQ92)
- Pseudomonas syringae pv. tomato (strain ATCC BAA-871 / DC3000): mtnA (Q885T7)
- Pseudothermotoga lettingae (strain ATCC BAA-301 / DSM 14385 / NBRC 107922 / TMO) (Thermotoga lettingae): mtnA1 (A8F3A3), mtnA2 (A8F7V1)
- Pyrenophora tritici-repentis (strain Pt-1C-BFP) (Wheat tan spot fungus) (Drechslera tritici-repentis): mri1 (B2VZQ8)
- Pyrococcus abyssi (strain GE5 / Orsay): aIF-2BI (Q9UZ16)
- Pyrococcus furiosus (strain ATCC 43587 / DSM 3638 / JCM 8422 / Vc1): PF1349 (Q8U178)
- Pyrococcus horikoshii (strain ATCC 700860 / DSM 12428 / JCM 9974 / NBRC 100139 / OT-3): PH0702 (O58433)
- Rattus norvegicus (Rat): Mri1 (Q5HZE4)
- Rhizobium meliloti (strain 1021) (Ensifer meliloti) (Sinorhizobium meliloti): mtnA (Q92TI2)
- Rhodopirellula baltica (strain DSM 10527 / NCIMB 13988 / SH1): mtnA (Q7UF90)
- Rhodospirillum centenum (strain ATCC 51521 / SW): mtnA (B6IUC1)
- Rhodospirillum rubrum (strain ATCC 11170 / ATH 1.1.1 / DSM 467 / LMG 4362 / NCIMB 8255 / S1): mtnA (Q2RXI0)
- Ricinus communis (Castor bean): RCOM_0711420 (B9RR88)
- Roseiflexus castenholzii (strain DSM 13941 / HLO8): mtnA (A7NFR2)
- Roseiflexus sp. (strain RS-1): mtnA (A5UQK6)
- Saccharomyces cerevisiae (strain ATCC 204508 / S288c) (Baker's yeast): MRI1 (Q06489)
- Saccharomyces cerevisiae (strain AWRI1631) (Baker's yeast): MRI1 (B5VTQ8)
- Saccharomyces cerevisiae (strain JAY291) (Baker's yeast): MRI1 (C7GXT0)
- Saccharomyces cerevisiae (strain Lalvin EC1118 / Prise de mousse) (Baker's yeast): MRI1 (C8ZJE0)
- Saccharomyces cerevisiae (strain RM11-1a) (Baker's yeast): MRI1 (B3LK82)
- Saccharomyces cerevisiae (strain YJM789) (Baker's yeast): MRI1 (A6ZWZ9)
- Scheffersomyces stipitis (strain ATCC 58785 / CBS 6054 / NBRC 10063 / NRRL Y-11545) (Yeast) (Pichia stipitis): MRI1 (A3LN21)
- Schizosaccharomyces japonicus (strain yFS275 / FY16936) (Fission yeast): mri1 (B6K4Q2)
- Schizosaccharomyces pombe (strain 972 / ATCC 24843) (Fission yeast): mri1 (O60185)
- Sclerotinia sclerotiorum (strain ATCC 18683 / 1980 / Ss-1) (White mold) (Whetzelinia sclerotiorum): mri1 (A7EGZ3)
- Serratia proteamaculans (strain 568): mtnA (A8GAB1)
- Sinorhizobium medicae (strain WSM419) (Ensifer medicae): mtnA (A6ULQ4)
- Solibacter usitatus (strain Ellin6076): mtnA (Q028S4)
- Sorangium cellulosum (strain So ce56) (Polyangium cellulosum (strain So ce56)): mtnA (A9FD66)
- Sordaria macrospora (strain ATCC MYA-333 / DSM 997 / K(L3346) / K-hell): MRI1 (P0CI29)
- Stenotrophomonas maltophilia (strain K279a): mtnA (B2FKI7)
- Stenotrophomonas maltophilia (strain R551-3): mtnA (B4SP84)
- Stutzerimonas stutzeri (strain A1501) (Pseudomonas stutzeri): mtnA (A4VLZ8)
- Sulfolobus acidocaldarius (strain ATCC 33909 / DSM 639 / JCM 8929 / NBRC 15157 / NCIMB 11770): Saci_0539 (Q4JB92)
- Sulfurihydrogenibium sp. (strain YO3AOP1): mtnA (B2V8N9)
- Sulfurimonas denitrificans (strain ATCC 33889 / DSM 1251) (Thiomicrospira denitrificans (strain ATCC 33889 / DSM 1251)): mtnA (Q30P36)
- Symbiobacterium thermophilum (strain DSM 24528 / JCM 14929 / IAM 14863 / T): mtnA (Q67MP0)
- Synechococcus elongatus (strain ATCC 33912 / PCC 7942 / FACHB-805) (Anacystis nidulans R2): mtnA (Q31LP7)
- Synechococcus sp. (strain ATCC 27144 / PCC 6301 / SAUG 1402/1) (Anacystis nidulans): mtnA (Q5N076)
- Synechococcus sp. (strain CC9605): mtnA (Q3AMB7)
- Synechococcus sp. (strain CC9902): mtnA (Q3AWF5)
- Synechocystis sp. (strain ATCC 27184 / PCC 6803 / Kazusa): mtnA (P74497)
- Syntrophobacter fumaroxidans (strain DSM 10017 / MPOB): mtnA (A0LIZ1)
- Syntrophomonas wolfei subsp. wolfei (strain DSM 2245B / Goettingen): mtnA (Q0AYV4)
- Syntrophotalea carbinolica (strain DSM 2380 / NBRC 103641 / GraBd1) (Pelobacter carbinolicus): mtnA (Q3A2J8)
- Syntrophus aciditrophicus (strain SB): mtnA (Q2LXN1)
- Talaromyces marneffei (strain ATCC 18224 / CBS 334.59 / QM 7333) (Penicillium marneffei): mri1 (B6QRG1)
- Talaromyces stipitatus (strain ATCC 10500 / CBS 375.48 / QM 6759 / NRRL 1006) (Penicillium stipitatum): mri1 (B8M7D2)
- Thalassiosira pseudonana (Marine diatom) (Cyclotella nana): THAPSDRAFT_35896 (B8C6V3)
- Thermoanaerobacter pseudethanolicus (strain ATCC 33223 / 39E) (Clostridium thermohydrosulfuricum): mtnA (B0K8S2)
- Thermoanaerobacter sp. (strain X514): mtnA (B0K2V6)
- Thermodesulfovibrio yellowstonii (strain ATCC 51303 / DSM 11347 / YP87): mtnA (B5YGA0)
- Thermosipho africanus (strain TCF52B): mtnA (B7IFW5)
- Thermosipho melanesiensis (strain DSM 12029 / CIP 104789 / BI429): mtnA (A6LJM7)
- Thermosynechococcus vestitus (strain NIES-2133 / IAM M-273 / BP-1): mtnA (Q8DK09)
- Thermotoga maritima (strain ATCC 43589 / DSM 3109 / JCM 10099 / NBRC 100826 / MSB8): mtnA (Q9X013)
- Thermotoga neapolitana (strain ATCC 49049 / DSM 4359 / NBRC 107923 / NS-E): mtnA (B9KA57)
- Thermotoga petrophila (strain ATCC BAA-488 / DSM 13995 / JCM 10881 / RKU-1): mtnA (A5IIM2)
- Thermotoga sp. (strain RQ2): mtnA (B1LC23)
- Thermus thermophilus (strain ATCC 27634 / DSM 579 / HB8): mtnA (Q5SJE2)
- Thermus thermophilus (strain ATCC BAA-163 / DSM 7039 / HB27): mtnA (Q72JR1)
- Thioalkalivibrio sulfidiphilus (strain HL-EbGR7): mtnA (B8GRR4)
- Trichlorobacter lovleyi (strain ATCC BAA-1151 / DSM 17278 / SZ) (Geobacter lovleyi): mtnA (B3E3M5)
- Trichodesmium erythraeum (strain IMS101): mtnA (Q113K5)
- Trichoplax adhaerens (Trichoplax reptans): TRIADDRAFT_19292 (B3RLE6)
- Trichormus variabilis (strain ATCC 29413 / PCC 7937) (Anabaena variabilis): mtnA (Q3M785)
- Trypanosoma brucei brucei (strain 927/4 GUTat10.1): Tb11.01.2780 (Q383H9)
- Trypanosoma brucei gambiense (strain MHOM/CI/86/DAL972): TbgDal_XI12320 (D0A8W2)
- Trypanosoma cruzi (strain CL Brener): Tc00.1047053503971.40 (Q4CY36), Tc00.1047053508269.30 (Q4D6B2)
- Uncinocarpus reesii (strain UAMH 1704) (Gymnoascus siglerae): MRI1 (C4JWQ7)
- Vanderwaltozyma polyspora (strain ATCC 22028 / DSM 70294 / BCRC 21397 / CBS 2163 / NBRC 10782 / NRRL Y-8283 / UCD 57-17) (Kluyveromyces polysporus): MRI1 (A7TSA5)
- Verticillium alfalfae (strain VaMs.102 / ATCC MYA-4576 / FGSC 10136) (Verticillium wilt of alfalfa) (Verticillium albo-atrum): MRI1 (C9SB02)
- Vitis vinifera (Grape): VIT_11s0016g00830 (D7TCD0)
- Xanthomonas campestris pv. campestris (strain 8004): mtnA (Q4UTB3)
- Xanthomonas campestris pv. campestris (strain ATCC 33913 / DSM 3586 / NCPPB 528 / LMG 568 / P 25): mtnA (Q8PAB2)
- Xanthomonas campestris pv. campestris (strain B100): mtnA (B0RUX9)
- Xanthomonas citri pv. citri (strain 306): mtnA (Q8PM04)
- Xanthomonas euvesicatoria pv. vesicatoria (strain 85-10) (Xanthomonas campestris pv. vesicatoria): mtnA (Q3BV11)
- Xanthomonas oryzae pv. oryzae (strain KACC10331 / KXO85): mtnA (Q5H060)
- Xanthomonas oryzae pv. oryzae (strain MAFF 311018): mtnA (Q2P337)
- Xanthomonas oryzae pv. oryzae (strain PXO99A): mtnA (B2SIW1)
- Xenopus laevis (African clawed frog): mri1 (Q4FZP2)
- Xenopus tropicalis (Western clawed frog) (Silurana tropicalis): mri1 (Q0VFN1)
- Xylella fastidiosa (strain 9a5c): mtnA (Q9PAG5)
- Xylella fastidiosa (strain M12): mtnA (B0U5G3)
- Xylella fastidiosa (strain M23): mtnA (B2I9S0)
- Xylella fastidiosa (strain Temecula1 / ATCC 700964): mtnA (Q87A92)
- Yarrowia lipolytica (strain CLIB 122 / E 150) (Yeast) (Candida lipolytica): MRI1 (Q6CGS4)
- Yersinia enterocolitica serotype O:8 / biotype 1B (strain NCTC 13174 / 8081): mtnA (A1JP09)
- Yersinia pestis (strain Pestoides F): mtnA (A4TPM9)
- Yersinia pestis bv. Antiqua (strain Angola): mtnA (A9R2Z5)
- Yersinia pseudotuberculosis serotype I (strain IP32953): mtnA (Q66E16)
- Yersinia pseudotuberculosis serotype IB (strain PB1/+): mtnA (B2K633)
- Yersinia pseudotuberculosis serotype O:1b (strain IP 31758): mtnA (A7FLL1)
- Yersinia pseudotuberculosis serotype O:3 (strain YPIII): mtnA (B1JIK3)
- Zea mays (Maize): IDI2 (B6TZD1)
- Zygosaccharomyces rouxii (Yeast) (Saccharomyces rouxii): MRI1 (C5DU12)
